The Artificial DNA-encoded K+ Channel Mimic (ADKCM) Family (TC 1.D.300)

Transporter Classification Database family. Class 1: Channels/Pores; subclass 1.D: Non-Ribosomally Synthesized Channels.

The Artificial DNA-encoded K+ Channel Mimic (ADKCM) Family The advancement of cell-mimic materials, which can forge sophisticated physicochemical dialogues with living cells, has unlocked a realm of intriguing prospects within the fields of synthetic biology and biomedical engineering. Inspired by the evolutionarily acquired ability of T lymphocytes to release perforin and generate transmembrane channels in targeted cells for killing, Li et al. 2024 presented a pioneering DNA-encoded artificial T cell mimic model (ARTC) that accurately mimics T-cell-like behavior. ARTC responds to acidic conditions similar to those found in the tumor microenvironment and then selectively releases a G-rich DNA strand (LG4) embedded with C12 lipid and cholesterol molecules. Once released, LG4 effectively integrates into the membranes of neighboring live cells, behaving as an artificial transmembrane channel that selectively transports K+ ions and disrupts cellular homeostasis, ultimately inducing apoptosis. Li et al. 2024 hope that the emergence of ARTC will usher in new perspectives for revolutionizing future disease treatment and catalyzing the development of advanced biomedical technologies. Artificial transmembrane potassium transporters have been reviewed (Yuan et al. 2024).